Pathway: LPS core biosynthesis
Organism: Serratia marcescens

Class: Bacterial outer membrane biogenesis

Member: Lipopolysaccharide core biosynthesis glycosyltransferase KdtX, gene kdtX, UniProt Q54435, EC 2.4.-.-
